Organism: Bacillus subtilis 168
Source: DBTBS 4.1

Genes
Genes Synonyms Direction Genome position Function COG ID
ywmF
- 3770365..3770865

 
csbD ywmG - 3770104..3770292

csbD-STA  

Operon evidence: Genome analysis
Reference: Wray LV Jr, et al. (1997), Akbar S, et al. (1999)

Promoters

Binding factor Regulation Location Absolute position Binding seq.(cis-element) Experimental evidence
SigB Promoter ND 3770314..3770367 TAACATTAGAATGTTTATTGCCTCTCAGATCGGGAAGTTAACAAGTACACACAT Akbar S, et al. (1999): RG; binding site mutation

Terminator

Terminator sequence Absolute position Position from stop codon Free energy [kcal/mol] Downstream of
GAAGAGGCAGGAAACGAAATGTTTCTTGTCTTTTTTTTCGCTTTT
     >>>>>>>>>>     <<<<<<<<<<
3770067..3770091
13..37
-14.6
csbD

Regulated operon: ywmF-csbD
